zeaxanthin biosynthesis

Source: MetaCyc pathway diagram

Identifier: PWY-5944

Processes:
1. β-carotene + 2 H+ + O2 + 2 a reduced ferredoxin [iron-sulfur] cluster => β-cryptoxanthin + 2 an oxidized ferredoxin [iron-sulfur] cluster + H2O
   catalysed by: CrtR; CrtZ; CHYb1; β-carotene hydroxylase (inhibited by ellipticine); CrtS; β-ring hydroxylase
2. 2 H+ + O2 + 2 a reduced ferredoxin [iron-sulfur] cluster + β-cryptoxanthin => 2 an oxidized ferredoxin [iron-sulfur] cluster + zeaxanthin + H2O
   catalysed by: CrtR; CrtZ; CHYb1; β-carotene hydroxylase (inhibited by ellipticine); β-ring hydroxylase; CrtS
